Richards2016 - Genome-scale metabolic reconstruction of Methanococcus maripaludis (iMR539) (BioModels BIOMD0000001099): Alanine Biosynthesis
Organism: Methanococcus maripaludis
1 reaction and 1 gene.

reaction | equation | compartment | EC | gene rule | PMID
rxn00283[c0]: L-Alanine racemase | L-Alanine <-> D-Alanine | cytosol | 5.1.1.1 | MMP1512 | -